2,4,5,2',5'-pentachlorobiphenyl
Oncorhynchus mykiss, Comparative Toxicogenomics Database, MeSH C009828

2,4,5,2',5'-pentachlorobiphenyl results in increased activity of protein:
- CASP3, CASP7 (PMID 21504788)
